Glycan: (Gal)1 (GlcNAc)3 (Man)3
KEGG glycan G05728

Properties:
- Mass: 1276.2
- Composition: (Gal)1 (GlcNAc)3 (Man)3

Cross-references:
- CCSD
- GlyTouCan: G79249GP
- JCGGDB: JCGG-STR011876
